Relations of Homo sapiens ENTPD3 in Comparative Toxicogenomics Database, through Pathway Commons
This database curates links between chemicals and genes. Its gene-to-gene pairs are inferred by rule, often only because both genes are linked to the same chemical, so the cited papers may not show a direct effect.

ENTPD3 has its expression controlled by TGFB1 [PMID 30165855].
ENTPD3 is affected by 17beta-estradiol [PMID 30165855]; 3,4-dichloroaniline [PMID 24172598]; Aflatoxin B2 alpha [PMID 30157460]; CGP 52608 [PMID 28238834]; Nicotine [PMID 23825647]; Resveratrol [PMID 23557933]; aflatoxin B1 [PMID 27153756, 30157460]; azathioprine [PMID 19192274]; benzo[a]pyrene [PMID 27901495]; benzo[e]pyrene [PMID 30157460]; calcitriol [PMID 16002434]; diuron [PMID 24172598]; methapyrilene [PMID 30157460]; methotrexate [PMID 19192274]; nickel atom [PMID 24768652, 25583101]; sodium aurothiomalate [PMID 19192274]; triclosan [PMID 30510588].
ENTPD3 is in a complex with RORA.